Complex: SRCAP complex
Species: Homo sapiens
Database: CORUM
Synonyms: SRCAP-associated chromatin remodeling complex
Functions: nucleus; chromatin remodeling
Cell line: HEK293 cells
Purification: anti tag coimmunoprecipitation
Reference: PMID 15647280

Subunits (10):
- H2AZ1 (H2A.Z variant histone 1): Histone H2A.Z
- ACTR6 (actin related protein 6): Actin-related protein 6
- SRCAP (Snf2 related CREBBP activator protein): Helicase SRCAP
- RUVBL2 (RuvB like AAA ATPase 2): RuvB-like 2
- YEATS4 (YEATS domain containing 4): YEATS domain-containing protein 4
- ZNHIT1 (zinc finger HIT-type containing 1): Zinc finger HIT domain-containing protein 1
- RUVBL1 (RuvB like AAA ATPase 1): RuvB-like 1
- ACTL6A (actin like 6A): Actin-like protein 6A
- EAF2 (ELL associated factor 2): ELL-associated factor 2
- VPS72 (vacuolar protein sorting 72 homolog): Vacuolar protein sorting-associated protein 72 homolog
